Regulon: FetR regulon
Species: Chloroflexus aggregans DSM 9485
Database: RegPrecise 3
Biological process: Iron homeostasis
Effector: Iron ion, (Fe2+)
Regulator family: DtxR
Regulator locus tag: Cagg_3304
Regulog: FetR - Chloroflexia
Regulator type: Transcription factor
Regulation mode: repressor
Size: 7 genes in 2 operons
Method: comparative genomics reconstruction; positions are relative to the first gene's start codon

Regulated operons:
Operon fbpA-fbpB
  Site: ACGTTAGCATATACTAACCC at -83 (score 5.6)
  fbpA (Cagg_2416): Ferric iron ABC transporter, periplasmic-binding protein
  fbpB (Cagg_2417): Ferric iron ABC transporter, permease protein
Operon hmuV-hmuT-hmuU-COG2329-fetR
  Site: AAATTAGTATATTCTAACTT at -57 (score 6)
  hmuV (Cagg_3308): Heme ABC transporter, ATPase component HmuV
  hmuT (Cagg_3307): Heme ABC transporter, hemin-binding periplasmic component hmuT
  hmuU (Cagg_3306): Heme ABC transporter, permease component HmuU
  COG2329 (Cagg_3305): hypothetical monooxygenase
  fetR (Cagg_3304): Ferrous iron dependent repressor, DtxR family
